8 reactions in ModelSEED biochemistry, ordered through shared intermediates.

1. rxn08975 | dihydronicotinamide adenine dinucleotide-coenzyme Q reductase | NADH + H+ + Ubiquinone-8 => NAD + Ubiquinol-8 | EC 1.6.5.2, 1.6.5.3, 1.6.5.9
2. rxn12494 | ubiquinol oxidase | O2 [inside] + 4 H+ [inside] + 2 Ubiquinol-8 [inside] => 2 H2O [inside] + 4 H+ [outside] + 2 Ubiquinone-8 [inside] | EC 1.10.3.-
3. rxn20240 | dihydronicotinamide adenine dinucleotide-coenzyme Q reductase | NADH + H+ + Ubiquinones <=> NAD + Ubiquinols | EC 1.6.5.-, 1.6.5.3, 1.6.5.9
4. rxn26291 | ubiquinol oxidase | O2 [inside] + 4 H+ [inside] + 2 Ubiquinols [inside] <=> 2 H2O [inside] + 4 H+ [outside] + 2 Ubiquinones [inside] | EC 1.10.3.-, 7.1.1.g
5. rxn36772 | dihydronicotinamide adenine dinucleotide-coenzyme Q reductase | NADH + H+ + Ubiquinone-9 => NAD + ubiquinol(9) | EC 1.6.5.2, 1.6.5.3
6. rxn37452 | ubiquinol oxidase | O2 [inside] + 4 H+ [inside] + 2 ubiquinol(9) [inside] => 2 H2O [inside] + 4 H+ [outside] + 2 Ubiquinone-9 [inside] | EC 1.10.3.-
7. rxn36773 | dihydronicotinamide adenine dinucleotide-coenzyme Q reductase | NADH + H+ + Ubidecarenone => NAD + ubiquinol(10) | EC 1.6.5.2, 1.6.5.3
8. rxn37453 | ubiquinol oxidase | O2 [inside] + 4 H+ [inside] + 2 ubiquinol(10) [inside] => 2 H2O [inside] + 4 H+ [outside] + 2 Ubidecarenone [inside] | EC 1.10.3.-

Name of this MetaCyc pathway: NADH to cytochrome bd oxidase electron transfer II
Classes: Aerobic Respiration; Electron Transfer; ; Generation of Precursor Metabolite and Energy
Contained in: NADH to cytochrome bd oxidase electron transfer I